peptidoglycan subunit (for Mycobacterium tuberculosis) (cpd16008) in ModelSEED biochemistry

formula C39H63N8O19, charge -1, mass 947.0

Synonyms: peptidoglycan-subunit--for-Mycobacterium-tuberculosis-TB2

BiGG peptido_TB2

Formed in:
- Undecaprenyl-diphospho-N-acetylmuramoyl-(N-acetylglucosamine)-L-alanyl-D-glutamyl-L-lysyl-D-alanyl-D-alanine <=> H+ + Bactoprenyl diphosphate + peptidoglycan subunit (for Mycobacterium tuberculosis) (rxn10777)
- Undecaprenyl-diphospho-N-acetylmuramoyl-(N-acetylglucosamine)-L-alanyl-gamma-D-glutamyl-L-lysyl-D-alanyl-D-alanine <=> H+ + Bactoprenyl diphosphate + peptidoglycan subunit (for Mycobacterium tuberculosis) (rxn10779)